Candidate Homo sapiens genes, from OCR of the figure and alias matching: AGTR1, ATM, SLC33A1, PGR-AS1, MLC1, ACTA1, ACTA2, ACTB, ACTC1, ACTG1, ACTG2, MYH14, MYO6, MYO10, MYO16, MYO19, MYH1, MYH10, MYH11, MYH13, MYH15, MYH16, MYH2, MYH3, MYH4, MYH6, MYH7, MYH7B, MYH8, MYH9, MYO1A, MYO1B, MYO1C, MYO1D, MYO1E, MYO1F, MYO1G, MYO1H, MYO3A, MYO3B, MYO5A, MYO5B, MYO5C, MYO7A, MYO7B, MYO9A, MYO9B, MYO15A, MYO15B, MYO18A, MYO18B, MYL1, MYL3, MYL4, MYL6, MYL6B, MYL10, MYL12A, MYL12B, MYL2, MYL5, MYL7, MYL9, MYL11, TJP2, TJP3, BTNL2, CLDN7, CLDN1

Caption: Atl first promotes the adhesion of SS2 to the STEC surface. Then, Atl interacts with vimentin on the surface of STECs. The reassembly of vimentin activates MLCK signaling. Subsequently, phosphorylated MLC induces the redistribution of TJs and disruption of the tracheal epithelial barrier. Finally, SS2 penetrates the barrier from the paracellular pathway.
Paper: Streptococcal autolysin promotes dysfunction of swine tracheal epithelium by interacting with vimentin. Yu Meng, et al. PLoS Pathog. 2022 Aug;18(8):e1010765. PMC9377611, F8
Pathway figure: Schematic summary of the process through which SS2 penetrates the tracheal epithelial barrier
